Talaropentaene biosynthetic gene cluster from Talaromyces verruculosus TS63-9 (MIBiG BGC0003157)

Organism: Talaromyces verruculosus TS63-9 (NCBI taxon 198730)
Biosynthetic class: terpene, Triterpene (precursor DMAPP; prenyltransferases MPH_02178, ZTR_06220; synthases MPH_02178, ZTR_06220)
Locus: LHCL01000043.1, positions 29059-31568. Evidence linking the locus to the compound: Heterologous expression [doi:10.1038/s41586-022-04773-3]
Annotation: completeness unknown, quality high, entry pending.

Compounds
- Talaropentaene: C30H48, 408.7140 Da; class Higher terpenoid; SMILES C12CC\C(C)=C\CC\C(C)=C\CC1(C)CC=C2C(C)CC\C=C(/C)CCC=C(C)C; structure evidence: NMR [doi:10.1038/s41586-022-04773-3]; database ids chebi:192978

The enzymes responsible for biosynthesis are bifunctional and contain both PT and TC domains

Genes, in cluster order
- ZTR_06220 (KUL85185.1; 671 aa, - strand): hypothetical protein. predicted role: biosynthetic; domains Terpene_synth_C

References: doi:10.1038/s41586-022-04773-3